ora1 (ZFIN:ZDB-GENE-050510-2)
Organism: Danio rerio
Type: Gene Ontology causal activity model

Annotated activities:
- ora1 has L-tyrosine binding [PMID 24831010]
- ora1 has monocarboxylic acid binding [PMID 24831010]
- ora1 has pheromone binding [PMID 24831010]
- ora1 has pheromone receptor activity [PMID 17440615]
Other statements:
- ora1 (located in plasma membrane) [PMID 24831010]